Biotinylated-MadF-Proteins (cpd22465) in ModelSEED biochemistry

formula C16H27N4O3R2S, charge 1; SMILES *[NH2+][C@@H](CCCCNC(=O)CCCC[C@@H]1SC[C@@H]2NC(=O)N[C@@H]21)C(*)=O

Synonyms: BCCP-biotin-L-lysine; Biotin-EC6-4-1-4; N(6)-biotinyl-L-lysine residue; [a biotinylated MadF protein]; a [BCCP monomer]-biotin-N6-L-lysine; a [biotin carboxyl-carrier protein]-N6-biotinyl-L-lysine; a [methylcrotonoyl-CoA carboxylase]-biotin-N6-L-lysine; a biotinyl-[protein]

MetaCyc BCCP-biotin-L-lysine, Biotin-EC6-4-1-4, Biotinylated-MadF-Proteins; ChEBI 83144

Formed in:
- H+ [inside] + Na+ [inside] + Carboxylated-Biotinylated-MadF-Proteins [inside] <=> CO2 [inside] + Na+ [outside] + Biotinylated-MadF-Proteins [inside] (rxn25832, EC 4.3.99.2, 7.2.4.1)
- ATP + BIOT + BCCP-monomers <=> PPi + AMP + H+ + Biotinylated-MadF-Proteins (rxn42138, EC 6.3.4.11)
- BCCP-monomers + bio-5'-AMP <=> AMP + 2 H+ + Biotinylated-MadF-Proteins (rxn58114)
Consumed in:
- Biotinylated-MadF-Proteins + Malonate-Decarboxylases-Malonyl-Form <=> Carboxylated-Biotinylated-MadF-Proteins + Malonate-Decarboxylases-Acetyl-Form (rxn25830, EC 2.1.3.10)
- 2 Biotinylated-MadF-Proteins <=> biotin-L-lysine-in-BCCP-dimers (rxn44019)
- Biotinylated-MadF-Proteins + Malonate-Decarboxylases-Malonyl-Form <=> Malonate-Decarboxylases-Acetyl-Form (rxn47536, EC 2.1.3.10)